Organism: Hahella chejuensis (strain KCTC 2396)

Sub-pathway: (R)-pantoate from 3-methyl-2-oxobutanoate
Step 1 of 2: 3-methyl-2-oxobutanoate hydroxymethyltransferase 1, gene panB1 (HCH_00810), UniProt Q2SNS0, EC 2.1.2.11
  (6R)-5,10-methylene-5,6,7,8-tetrahydrofolate + 3-methyl-2-oxobutanoate + H2O = 2-dehydropantoate + (6S)-5,6,7,8-tetrahydrofolate [RHEA:11824]
  Cofactors: Mg(2+)
  Location: Cytoplasm
  Function: Catalyzes the reversible reaction in which hydroxymethyl group from 5,10-methylenetetrahydrofolate is transferred onto alpha-ketoisovalerate to form ketopantoate.
  Evidence for the pathway: by sequence model
Step 1 of 2: 3-methyl-2-oxobutanoate hydroxymethyltransferase 2, gene panB2 (HCH_06264), UniProt Q2S8W3, EC 2.1.2.11
  (6R)-5,10-methylene-5,6,7,8-tetrahydrofolate + 3-methyl-2-oxobutanoate + H2O = 2-dehydropantoate + (6S)-5,6,7,8-tetrahydrofolate [RHEA:11824]
  Cofactors: Mg(2+)
  Location: Cytoplasm
  Function: Catalyzes the reversible reaction in which hydroxymethyl group from 5,10-methylenetetrahydrofolate is transferred onto alpha-ketoisovalerate to form ketopantoate.
  Evidence for the pathway: by sequence model

Sub-pathway: (R)-pantothenate from (R)-pantoate and beta-alanine
Step 1 of 1: Pantothenate synthetase, gene panC (HCH_06265), UniProt Q2S8W2, EC 6.3.2.1
  (R)-pantoate + beta-alanine + ATP = (R)-pantothenate + AMP + diphosphate + H(+) [RHEA:10912]
  Location: Cytoplasm
  Function: Catalyzes the condensation of pantoate with beta-alanine in an ATP-dependent reaction via a pantoyl-adenylate intermediate.
  Evidence for the pathway: by sequence model

Pathway: (R)-pantothenate biosynthesis (cofactor biosynthesis) in Hahella chejuensis (strain KCTC 2396).
